AMP biosynthesis via de novo pathway in Theileria annulata

Class: Purine metabolism

Sub-pathway: AMP from IMP
Step 1 of 2: Adenylosuccinate synthetase, gene TA17235, UniProt Q4UAQ0, EC 6.3.4.4
  IMP + L-aspartate + GTP = N(6)-(1,2-dicarboxyethyl)-AMP + GDP + phosphate + 2 H(+) [RHEA:15753]
  Cofactors: Mg(2+)
  Location: Cytoplasm
  Function: Plays an important role in the salvage pathway for purine nucleotide biosynthesis. Catalyzes the first committed step in the biosynthesis of AMP from IMP (By similarity).
  Evidence for the pathway: by sequence model
